Data on one enzyme class from the literature (BRENDA)
Reaction: Stipitatonate = stipitatate + CO2

Substrates and products:
- no activity with: tropolone-3,4-dicarboxylic acid, 5-, 6-, 7-hydroxy derivatives of tropolone-3,4-dicarboxylic acid; Talaromyces stipitatus [Bentley 1963]
- Puberulonic acid -> ?; Talaromyces stipitatus [Bentley 1963]
- Stipitatonate -> Stipitate + CO2; Talaromyces stipitatus [Bentley 1963]

Metals and ions:
- Mn2+ (restores activity after dialysis); Talaromyces stipitatus [Bentley 1963]
- Zn2+ (restores activity after dialysis); Talaromyces stipitatus [Bentley 1963]

Inhibitors (-):
- 5-Hydroxytropolone-3,4-dicarboxylic acid; Talaromyces stipitatus [Bentley 1963]
- 6-Hydroxytropolone-3,4-dicarboxylic acid; Talaromyces stipitatus [Bentley 1963]
- 7-Hydroxytropolone-3,4-dicarboxylic acid; Talaromyces stipitatus [Bentley 1963]
- EDTA; Talaromyces stipitatus [Bentley 1963]
- Hg2+; Talaromyces stipitatus [Bentley 1963]
- Mn2+ (slightly); Talaromyces stipitatus [Bentley 1963]
- Tropolone-3,4-dicarboxylic acid; Talaromyces stipitatus [Bentley 1963]

Source tissue:
- mycelium; Talaromyces stipitatus [Bentley 1963]

pH optimum:
- 6.6; Talaromyces stipitatus [Bentley 1963]

pH range:
- 5.6-7 (about 65% of maximal activity at pH 5.6 and at pH 7.0); Talaromyces stipitatus [Bentley 1963]

Stability:
- loss of activity after dialysis. Mn2+ and Zn2+ restore activity; Talaromyces stipitatus [Bentley 1963]

Storage:
- stable for several months in frozen state; Talaromyces stipitatus [Bentley 1963]

Enzyme: EC 4.1.1.60: stipitatonate decarboxylase.
Class: Lyases > Carbon-carbon lyases > Carboxy-lyases
Synonyms: Decarboxylase, stipitatonate
MetaCyc pathways: stipitatate biosynthesis
Protein:
- Talaromyces stipitatus [Bentley 1963]

References:
[Bentley 1963] Bentley, R.; Thiessen, C.P. Biosynthesis of tropolones in Penicillium stipitatum (1963), J. Biol. Chem., 238, 3811-3816.